# Triamcinolone acetonide sodium phosphate (USAN)
KEGG drug D06216

Properties
* Formula: C24H30FO9P. 2Na
* Exact mass: 558.1407
* Mol weight: 558.44

Efficacy
* Anti-inflammatory, Glucocorticoid receptor agonist

Targets
* NR3C1 (GR)

Pathways of the targets
* Neuroactive ligand-receptor interaction (hsa04080)

Class
* Anti-inflammatory
* DG01955  Corticosteroid
* DG02068  Glucocorticoid

Classification
* Anatomical Therapeutic Chemical (ATC) classification > A ALIMENTARY TRACT AND METABOLISM > A01 STOMATOLOGICAL PREPARATIONS > A01A STOMATOLOGICAL PREPARATIONS > A01AC Corticosteroids for local oral treatment > A01AC01 Triamcinolone
* Anatomical Therapeutic Chemical (ATC) classification > C CARDIOVASCULAR SYSTEM > C05 VASOPROTECTIVES > C05A AGENTS FOR TREATMENT OF HEMORRHOIDS AND ANAL FISSURES FOR TOPICAL USE > C05AA Corticosteroids > C05AA12 Triamcinolone
* Anatomical Therapeutic Chemical (ATC) classification > D DERMATOLOGICALS > D07 CORTICOSTEROIDS, DERMATOLOGICAL PREPARATIONS > D07A CORTICOSTEROIDS, PLAIN > D07AB Corticosteroids, moderately potent (group II) > D07AB09 Triamcinolone
* Anatomical Therapeutic Chemical (ATC) classification > D DERMATOLOGICALS > D07 CORTICOSTEROIDS, DERMATOLOGICAL PREPARATIONS > D07X CORTICOSTEROIDS, OTHER COMBINATIONS > D07XB Corticosteroids, moderately potent, other combinations > D07XB02 Triamcinolone
* Anatomical Therapeutic Chemical (ATC) classification > H SYSTEMIC HORMONAL PREPARATIONS, EXCL. SEX HORMONES AND INSULINS > H02 CORTICOSTEROIDS FOR SYSTEMIC USE > H02A CORTICOSTEROIDS FOR SYSTEMIC USE, PLAIN > H02AB Glucocorticoids > H02AB08 Triamcinolone
* Anatomical Therapeutic Chemical (ATC) classification > R RESPIRATORY SYSTEM > R01 NASAL PREPARATIONS > R01A DECONGESTANTS AND OTHER NASAL PREPARATIONS FOR TOPICAL USE > R01AD Corticosteroids > R01AD11 Triamcinolone
* Anatomical Therapeutic Chemical (ATC) classification > R RESPIRATORY SYSTEM > R03 DRUGS FOR OBSTRUCTIVE AIRWAY DISEASES > R03B OTHER DRUGS FOR OBSTRUCTIVE AIRWAY DISEASES, INHALANTS > R03BA Glucocorticoids > R03BA06 Triamcinolone
* Anatomical Therapeutic Chemical (ATC) classification > S SENSORY ORGANS > S01 OPHTHALMOLOGICALS > S01B ANTIINFLAMMATORY AGENTS > S01BA Corticosteroids, plain > S01BA05 Triamcinolone
* Drug groups > Anti-inflammatory > DG01955  Corticosteroid > DG02068  Glucocorticoid > DG00010  Triamcinolone
* Target-based classification of drugs > Nuclear receptors > Estrogen like receptors > 3-Ketosteroid receptor > NR3C1 (GR)

Comment
* ATC code: A01AC01 C05AA12 D07AB09 D07XB02 H02AB08 R01AD11 R03BA06 S01BA05
* Chemical structure group: DG00010
* Product (DG00010): D00385<JP> D00983<JP/US>

Cross-references
* CAS: 1997-15-5
* PubChem: 47207874
* LigandBox: D06216
* NIKKAJI: J7.844A
